Relations of Homo sapiens GUK1 in PathBank, through Pathway Commons
The pairs below are inferred automatically from reactions and complexes. Any citations are for those, not for the pair itself.

GUK1 catalyses a step that follows the step catalysed by ACSL1; PC; PCK1; PFKL; PKLR; SLC27A2.
GUK1 catalyses a step that precedes the step catalysed by NT5C [PMID 10899995]; PCK1; PKLR [PMID 3126495, 8663313].